diaminopimelate decarboxylase
Rhea reaction RHEA:15101

Enzyme classification: EC 4.1.1.20, diaminopimelate decarboxylase
Equation: meso-2,6-diaminopimelate + H(+) = L-lysine + CO2
Left side:
- meso-2,6-diaminopimelate [meso-2,6-diaminopimelic acid dizwitterion]: CHEBI:57791; formula C7H14N2O4, charge 0; SMILES [NH3+][C@H](CCC[C@H]([NH3+])C(=O)[O-])C(=O)[O-]
- H(+) [hydron]: CHEBI:15378; formula H, charge 1; SMILES [H+]
Right side:
- L-lysine [L-lysinium(1+)]: CHEBI:32551; formula C6H15N2O2, charge 1; SMILES [NH3+]CCCC[C@H]([NH3+])C(=O)[O-]
- CO2 [carbon dioxide]: CHEBI:16526; formula CO2, charge 0; SMILES O=C=O
Reaction SMILES (left to right): [NH3+][C@H](CCC[C@H]([NH3+])C(=O)[O-])C(=O)[O-].[H+]>>[NH3+]CCCC[C@H]([NH3+])C(=O)[O-].O=C=O
Status: approved, chemically balanced.
Gene Ontology function: GO:0008836 diaminopimelate decarboxylase activity
Cross-references: EcoCyc DIAMINOPIMDECARB-RXN; MetaCyc DIAMINOPIMDECARB-RXN; KEGG R00451

Enzymes curated in Swiss-Prot (42 proteins, 41 organisms):
- Escherichia coli (strain ATCC 9637 / CCM 2024 / DSM 1116 / LMG 11080 / NBRC 13500 / NCIMB 8666 / NRRL B-766 / W): lysA, Diaminopimelate decarboxylase (E0IWI3; experimental; PMID:14343156)
- Escherichia coli (strain K12): lysA, Diaminopimelate decarboxylase (P00861; experimental; PMID:11856852, PMID:14343156, PMID:18508763)
- Helicobacter pylori (Campylobacter pylori): lysA, Diaminopimelate decarboxylase (B4XMC6; experimental; PMID:18508763)
- Methanocaldococcus jannaschii (strain ATCC 43067 / DSM 2661 / JAL-1 / JCM 10045 / NBRC 100440) (Methanococcus jannaschii): lysA, Diaminopimelate decarboxylase (Q58497; experimental; PMID:12429091)
- Actinosynnema pretiosum subsp. auranticum: lysA, Diaminopimelate decarboxylase (O69203; by sequence model)
- Aquifex aeolicus (strain VF5): lysA, Diaminopimelate decarboxylase (O67262)
- Arabidopsis thaliana (Mouse-ear cress): LYSA1, Diaminopimelate decarboxylase 1, chloroplastic (Q949X7); LYSA2, Diaminopimelate decarboxylase 2, chloroplastic (Q94A94)
- Archaeoglobus fulgidus (strain ATCC 49558 / DSM 4304 / JCM 9628 / NBRC 100126 / VC-16): lysA, Diaminopimelate decarboxylase (O29458; by sequence model)
- Bacillus methanolicus: lysA, Diaminopimelate decarboxylase (P41023; by sequence model)
- Bacillus subtilis (strain 168): lysA, Diaminopimelate decarboxylase (P23630; by sequence model)
- Bacteroides thetaiotaomicron (strain ATCC 29148 / DSM 2079 / JCM 5827 / CCUG 10774 / NCTC 10582 / VPI-5482 / E50): lysA, Diaminopimelate decarboxylase (Q8A800; by sequence model)
- Buchnera aphidicola subsp. Acyrthosiphon pisum (strain APS) (Acyrthosiphon pisum symbiotic bacterium): lysA, Diaminopimelate decarboxylase (P57513; by sequence model)
- Buchnera aphidicola subsp. Baizongia pistaciae (strain Bp): lysA, Diaminopimelate decarboxylase (Q89AC6; by sequence model)
- Buchnera aphidicola subsp. Schizaphis graminum (strain Sg): lysA, Diaminopimelate decarboxylase (Q8K9C4; by sequence model)
- Campylobacter jejuni subsp. jejuni serotype O:2 (strain ATCC 700819 / NCTC 11168): lysA, Diaminopimelate decarboxylase (Q9PII5; by sequence model)
- Corynebacterium efficiens (strain DSM 44549 / YS-314 / AJ 12310 / JCM 11189 / NBRC 100395): lysA, Diaminopimelate decarboxylase (Q8RQM6; by sequence model)
- Corynebacterium glutamicum (strain ATCC 13032 / DSM 20300 / JCM 1318 / BCRC 11384 / CCUG 27702 / LMG 3730 / NBRC 12168 / NCIMB 10025 / NRRL B-2784 / 534): lysA, Diaminopimelate decarboxylase (P09890; by sequence model)
- Deinococcus radiodurans (strain ATCC 13939 / DSM 20539 / JCM 16871 / CCUG 27074 / LMG 4051 / NBRC 15346 / NCIMB 9279 / VKM B-1422 / R1): lysA, Diaminopimelate decarboxylase (Q9RTK2; by sequence model)
- Francisella tularensis subsp. holarctica (strain LVS): lysA, Diaminopimelate decarboxylase (Q2A5D5; by sequence model)
- Haemophilus influenzae (strain ATCC 51907 / DSM 11121 / KW20 / Rd): lysA, Diaminopimelate decarboxylase (P44316; by sequence model)
- Halalkalibacterium halodurans (strain ATCC BAA-125 / DSM 18197 / FERM 7344 / JCM 9153 / C-125) (Bacillus halodurans): lysA, Diaminopimelate decarboxylase (Q9KCM5; by sequence model)
- Helicobacter pylori (strain ATCC 700392 / 26695) (Campylobacter pylori): lysA, Diaminopimelate decarboxylase (P56129; by sequence model)
- Helicobacter pylori (strain J99 / ATCC 700824) (Campylobacter pylori J99): lysA, Diaminopimelate decarboxylase (Q9ZME5; by sequence model)
- Methanothermobacter thermautotrophicus (strain ATCC 29096 / DSM 1053 / JCM 10044 / NBRC 100330 / Delta H) (Methanobacterium thermoautotrophicum): lysA, Diaminopimelate decarboxylase (O27390; by sequence model)
- Mycobacterium bovis (strain ATCC BAA-935 / AF2122/97): lysA, Diaminopimelate decarboxylase (P0A5M5; by sequence model)
- Mycobacterium leprae (strain TN): lysA, Diaminopimelate decarboxylase (Q50140; by sequence model)
- Mycobacterium tuberculosis (strain ATCC 25618 / H37Rv): lysA, Diaminopimelate decarboxylase (P9WIU7; by sequence model)
- Mycobacterium tuberculosis (strain CDC 1551 / Oshkosh): lysA, Diaminopimelate decarboxylase (P9WIU6)
- Mycolicibacterium smegmatis (strain ATCC 700084 / mc(2)155) (Mycobacterium smegmatis): lysA, Diaminopimelate decarboxylase (Q9X5M1; by sequence model)
- Neisseria meningitidis serogroup A / serotype 4A (strain DSM 15465 / Z2491): lysA, Diaminopimelate decarboxylase (Q9JWA6; by sequence model)
- Neisseria meningitidis serogroup B (strain ATCC BAA-335 / MC58): lysA, Diaminopimelate decarboxylase (Q9JXM2; by sequence model)
- Oryza sativa subsp. japonica (Rice): LYSA, Probable diaminopimelate decarboxylase, chloroplastic (Q6ZG77)
- Pseudomonas aeruginosa (strain ATCC 15692 / DSM 22644 / CIP 104116 / JCM 14847 / LMG 12228 / 1C / PRS 101 / PAO1): lysA, Diaminopimelate decarboxylase (P19572; by sequence model)
- Pseudomonas fluorescens: lysA, Diaminopimelate decarboxylase (O05321; by sequence model)
- Staphylococcus aureus (strain COL): lysA, Diaminopimelate decarboxylase (Q5HG20)
- Streptomyces coelicolor (strain ATCC BAA-471 / A3(2) / M145): lysA, Diaminopimelate decarboxylase (Q9ZBH5; by sequence model)
- Synechocystis sp. (strain ATCC 27184 / PCC 6803 / Kazusa): lysA, Diaminopimelate decarboxylase (Q55484; by sequence model)
- Thermoplasma acidophilum (strain ATCC 25905 / DSM 1728 / JCM 9062 / NBRC 15155 / AMRC-C165): lysA, Diaminopimelate decarboxylase (Q9HK20; by sequence model)
- Thermotoga maritima (strain ATCC 43589 / DSM 3109 / JCM 10099 / NBRC 100826 / MSB8): lysA, Diaminopimelate decarboxylase (Q9X1K5; by sequence model)
- Vibrio cholerae serotype O1 (strain ATCC 39315 / El Tor Inaba N16961): lysA, Diaminopimelate decarboxylase (Q9KVL7)
- Zymomonas mobilis subsp. mobilis (strain ATCC 31821 / ZM4 / CP4): lysA, Diaminopimelate decarboxylase (Q9Z661; by sequence model)

Literature: PMID:11856852, PMID:12429091, PMID:18508763, PMID:14343156, PMID:20534592, PMID:14378182
